A biosynthetic gene cluster
Organism: Amycolatopsis coloradensis (NCBI taxon 76021)
Biosynthetic class: NRPS, Type I
Locus: MQUQ01000006.1, positions 95249-164623
Annotation: completeness complete, quality questionable.

[e-mail removed]\[e-mail removed]

Genes, in cluster order
BS329_14000 (OLZ52430.1; 388 aa, - strand): glycosyl transferase. predicted role: biosynthetic, additional; domains MGT
BS329_14005 (OLZ52431.1; 265 aa, - strand): enoyl-CoA hydratase. predicted role: biosynthetic, additional; domain order ECH
BS329_14010 (OLZ52432.1; 432 aa, - strand): enoyl-CoA hydratase. predicted role: biosynthetic, additional; domain order ECH
BS329_14015 (OLZ52433.1; 220 aa, - strand): enoyl-CoA hydratase. predicted role: biosynthetic, additional; domain order ECH
BS329_14020 (OLZ52434.1; 366 aa, - strand): type III polyketide synthase. predicted role: biosynthetic; domains Chal_sti_synt_N, Chal_sti_synt_C
BS329_14025 (OLZ52435.1; 205 aa, - strand): dTDP-4-dehydrorhamnose 3,5-epimerase. predicted role: biosynthetic, additional; domains dTDP_sugar_isom
BS329_14030 (OLZ52436.1; 369 aa, - strand): daunorubicin biosynthesis sensory transduction protein DnrJ. predicted role: biosynthetic, additional; domain order Aminotran_5
BS329_14035 (OLZ52437.1; 325 aa, - strand): NAD-dependent epimerase/dehydratase. predicted role: biosynthetic, additional; domains RmlD_sub_bind
BS329_14040 (OLZ52647.1; 465 aa, - strand): NDP-hexose 2,3-dehydratase
BS329_14045 (OLZ52438.1; 449 aa, - strand): cation/H(+) antiporter. predicted role: transport
BS329_14050 (OLZ52439.1; 359 aa, - strand): alpha-hydroxy-acid oxidizing enzyme
BS329_14055 (OLZ52440.1; 353 aa, - strand): 4-hydroxyphenylpyruvate dioxygenase
BS329_14060 (OLZ52441.1; 396 aa, - strand): NikQ protein. predicted role: biosynthetic, additional; domains p450
BS329_14065 (OLZ52442.1; 578 aa, - strand): non-ribosomal peptide synthetase. predicted role: biosynthetic; domain order AMP-binding - PCP
BS329_14070 (OLZ52443.1; 276 aa, - strand): alpha/beta hydrolase. predicted role: biosynthetic, additional; domains PF00561, Abhydrolase_6
BS329_14075 (OLZ52444.1; 428 aa, + strand): GntR family transcriptional regulator. predicted role: biosynthetic, additional; domain order Aminotran_1_2
BS329_14080 (OLZ52445.1; 270 aa, - strand): PIG-L family deacetylase. predicted role: biosynthetic, additional; domains PIG-L
BS329_14085 (OLZ52446.1; 272 aa, - strand): SAM-dependent methyltransferase. predicted role: biosynthetic, additional
BS329_14090 (539 aa, - strand): mannosyltransferase
BS329_14095 (OLZ52447.1; 398 aa, - strand): glycosyl transferase. predicted role: biosynthetic, additional; domains Glyco_transf_28
BS329_14100 (OLZ52448.1; 408 aa, - strand): glycosyl transferase. predicted role: biosynthetic, additional; domains Glyco_transf_28
BS329_14105 (OLZ52449.1; 389 aa, - strand): glycosyl transferase. predicted role: biosynthetic, additional; domains Glyco_transf_28
BS329_14110 (OLZ52450.1; 491 aa, - strand): tryptophan halogenase. predicted role: biosynthetic, additional; domains Trp_halogenase
BS329_14115 (OLZ52451.1; 410 aa, - strand): cytochrome. predicted role: biosynthetic, additional; domains p450
BS329_14120 (OLZ52452.1; 345 aa, - strand): 3-deoxy-7-phosphoheptulonate synthase
BS329_14125 (OLZ52453.1; 398 aa, - strand): cytochrome. predicted role: biosynthetic, additional; domains p450
BS329_14130 (OLZ52454.1; 391 aa, - strand): cytochrome. predicted role: biosynthetic, additional; domains p450
BS329_14135 (OLZ52455.1; 69 aa, - strand): MbtH family protein. predicted role: biosynthetic, additional
BS329_14140 (OLZ52456.1; 1861 aa, - strand): non-ribosomal peptide synthetase. predicted role: biosynthetic; domain order NRPS-COM_Nterm - Cglyc - AMP-binding - PCP - X - Thioesterase
BS329_14145 (OLZ52457.1; 4064 aa, - strand): non-ribosomal peptide synthetase. predicted role: biosynthetic; domain order NRPS-COM_Nterm - Cglyc - AMP-binding - PCP - Epimerization - TIGR01720 - Cglyc - AMP-binding - PCP - Epimerization - TIGR01720 - Cglyc - AMP-binding - PCP
BS329_14150 (2081 aa, - strand): non-ribosomal peptide synthetase. predicted role: biosynthetic; domain order AMP-binding - PCP - Cglyc - AMP-binding - PCP - Epimerization - TIGR01720
BS329_14155 (OLZ52458.1; 652 aa, - strand): ABC transporter. predicted role: transport
BS329_14160 (OLZ52459.1; 355 aa, - strand): prephenate dehydrogenase
BS329_14165 (OLZ52648.1; 318 aa, - strand): streptomycin biosynthesis protein
BS329_14170 (OLZ52460.1; 204 aa, - strand): D-Ala-D-Ala dipeptidase VanX. predicted role: resistance
vanB (BS329_14175, OLZ52461.1; 347 aa, - strand): D-alanine--(R)-lactate ligase. predicted role: biosynthetic, additional; domains Dala_Dala_lig_N, ATP-grasp_3, Dala_Dala_lig_C, ATP-grasp
BS329_14180 (OLZ52462.1; 347 aa, - strand): lactate dehydrogenase. predicted role: biosynthetic, additional; domains 2-Hacid_dh_C

Assembly line
Modules named Unk have no recorded position, so they may be out of order or listed twice.
Module Unk01 on BS329_14150 (NRPS type1): adenylation selecting 4-hydroxyphenylglycine [Structure-based inference; Sequence-based prediction]
Module Unk02 on BS329_14150 (NRPS type1): adenylation selecting R-beta-hydroxytyrosine [Structure-based inference; Sequence-based prediction]
Module Unk03 on BS329_14065 (NRPS type1): adenylation selecting tyrosine [Structure-based inference; Sequence-based prediction]
Module Unk04 on BS329_14140 (NRPS type1): adenylation selecting 3,5-dihydroxyphenylglycine [Structure-based inference; Sequence-based prediction]
Module Unk05 on BS329_14145 (NRPS type1): adenylation selecting 4-hydroxyphenylglycine [Structure-based inference; Sequence-based prediction]
Module Unk06 on BS329_14145 (NRPS type1): adenylation selecting 4-hydroxyphenylglycine [Structure-based inference; Sequence-based prediction]
Module Unk07 on BS329_14145 (NRPS type1): adenylation selecting tyrosine [Structure-based inference; Sequence-based prediction]

References: doi:10.1099/00207713-45-1-124

This cluster makes avoparcin (MIBiG BGC0001462).

Compounds
avoparcin: C83H92ClN9O31, 1745.5588 Da; SMILES C[C@H]1[C@@H]([C@@H](C[C@@H](O1)O[C@H]2[C@H]3C(=O)N[C@@H](C4=CC(=CC(=C4C5=C(C=CC(=C5)[C@H](C(=O)N3)NC(=O)[C@H]6C7=CC(=C(C(=C7)OC8=C(C=C2C=C8)Cl)O[C@H]9C([C@H]([C@@H]([C@H](O9)CO)O)O)O[C@H]1C[C@H]([C@H]([C@@H](O1)C)O)N)OC1=CC=C(C=C1)[C@H]([C@H](C(=O)N[C@H](C(=O)N6)C1=CC=C(C=C1)O)NC(=O)[C@@H](C1=CC=C(C=C1)O[C@H]1[C@@H]([C@@H]([C@H]([C@@H](O1)C)O)O)O)NC)O)O)O)O)C(=O)O)N)O; bioactivity: antibacterial; structure evidence: Mass spectrometry; database ids pubchem:16132294